Organism: Homo sapiens
Assembly: Heterodimer

Components:
- ATF2 (Cyclic AMP-dependent transcription factor ATF-2, UniProt P15336), 1 copy
- JUNB (Transcription factor JunB, UniProt P17275), 1 copy

Evidence: physical interaction evidence used in manual assertion (ECO:0000353); intact:EBI-10891903
References: PMID 20102225, PMID 31799611, PMID 28186491, PMID 23661758

Complex: bZIP transcription factor complex, ATF2-JUNB
Complex Portal accession: CPX-6421
Also called: JUNB-ATF2 transcription factor complex

Transcription factor complex which binds to a specific DNA consensus sequence to regulate transcription. The DNA recognition sequence depends on the composition of the bZIP dimer with the complex either binding to the preferred region of one of the partners or to a novel bZIP cognate site.

Properties: Dimerization is mediated by the basic leucine-zipper (bZIP) 60-80 amino acid domain, consisting of a highly conserved DNA binding basic region and a more diversified leucine zipper dimerization region. The latter domain adopts an alpha helical structure where leucine, or leucine-like, side chains line up on the same side of the helix and interact with the alpha helix of the leucine zipper of the other family member to enable dimer formation. DNA binding specificity appears to be linked to low-affinity binding sites which guide transcription factors to their cognate target sites.

Gene Ontology: regulation of transcription by RNA polymerase II (GO:0006357); nucleus (GO:0005634); RNA polymerase II transcription regulatory region sequence-specific DNA binding (GO:0000977); DNA-binding transcription factor activity, RNA polymerase II-specific (GO:0000981); RNA polymerase II transcription regulator complex (GO:0090575)